USH1G: pathway-derived functional interactions
Reactome functional interaction network. Organism: Homo sapiens.

- USH1G is acted on by [activation] OTOG, OTOGL, STRC.
- USH1G is functionally linked, without direction, to [same complex] CAPZA1, CAPZA2, CAPZB, CASK, CDH23, CIB2, CLIC5, EPB41L1, EPB41L3, EPS8, EPS8L2, ESPN, ESPNL, EZR, FSCN2, GRXCR1, GRXCR2, GSN, LHFPL5, MPP1, MSN, MYH9, MYO15A, MYO1C, MYO3A, MYO3B, MYO7A, PCDH15, PJVK, PLS1, RDX, RIPOR2, SPTAN1, SPTBN1, TMC1, TMC2, TMIE, TPRN, TRIOBP, TWF1, TWF2, USH1C, WHRN, XIRP2.